C-X-C chemokine receptor type 8
KEGG ortholog K04276
Symbol: CXCR8, GPR35

Pathways:
* Neuroactive ligand-receptor interaction (map04080)

Functional classification:
* KEGG Orthology (KO) > Brite Hierarchies > Protein families: signaling and cellular processes > G protein-coupled receptors
* KEGG Orthology (KO) > Brite Hierarchies > Protein families: signaling and cellular processes > Cytokine receptors
* G protein-coupled receptors > Rhodopsin family > Chemokine > CXC Chemokine
* Cytokine receptors > Chemokine receptors > CXC Chemokine

Genes in model organisms:
* Homo sapiens (human): GPR35
* Mus musculus (house mouse): Gpr35
* Rattus norvegicus (rat): Gpr35

Cross-references:
* GO: 0016494
* TC: 9.A.14.13.8

References:
* O'Dowd BF et al. Discovery of three novel G-protein-coupled receptor genes. Genomics 47:310-3 (1998) PMID:9479505
